MNXR198767: reaction in the MetaNetX namespace

Reaction: FMNH2 (MNXM1107623) + Dihydrokalafungin dihydroquinone form (MNXM722966) + O2 (MNXM735438) = DHK-OH (MNXM11347) + FMN (MNXM1364148) + H(+) (MNXM1) + H2O (WATER)
Mass and charge balanced.
Compounds:
- FMNH2 (MNXM1107623; chebi:57618), C17H21N4O9P, charge -2, SMILES CC1=C(C)C=C2C(=C1)NC1=C(NC(=O)NC1=O)N2C[C@H](O)[C@H](O)[C@H](O)COP(=O)([O-])[O-]
- Dihydrokalafungin dihydroquinone form (MNXM722966; chebi:81706), C16H16O6, charge 0, SMILES C[C@H]1O[C@H](CC(=O)O)CC2=C(O)C3=CC=CC(O)=C3C(O)=C21
- O2 (MNXM735438; chebi:15379), O2, charge 0, SMILES O=O
- DHK-OH (MNXM11347; chebi:81704), C16H16O7, charge 0, SMILES C[C@H]1O[C@H](CC(=O)O)CC2=C(O)C3=C(O)C=CC(O)=C3C(O)=C21
- FMN (MNXM1364148; chebi:58210), C17H18N4O9P, charge -3, SMILES CC1=C(C)C=C2C(=C1)N=C1C(=O)[N-]C(=O)N=C1N2C[C@H](O)[C@H](O)[C@H](O)COP(=O)([O-])[O-]
- H(+) (MNXM1; mnx:PROTON), H, charge 1, SMILES [H+]
- H2O (WATER; mnx:WATER), H2O, charge 0, SMILES [H]O[H]
EC numbers: 1.14.14

The same reaction in each source database:
- MetaCyc RXN-18115: 22-[(1R,3S)-5,9,10-trihydroxy-1-methyl-1H,3H,4H-naphtho[2,3-c]pyran-3-yl]acetate + dioxygen + FMNH2 => THN + H2O + FMN + H+
